Organism: Homo sapiens

Steps (the source gives no order; links and order are inferred where one step's product is used by another):

Step 1: Complex assembly
Equation: IL1 beta (IL1B) + IL1R2 → IL1 beta/IL1R2 {inactive} + IL1 beta fragment (IL1B) {active}
Catalyst: Caspase 1 (cleaved) (CASP1) {active}
Where:
  IL1 beta/IL1R2 {inactive} = complex of IL1 beta (IL1B), IL1R2
  Caspase 1 (cleaved) (CASP1) {active} = any of Caspase 1 p20 (CASP1) {active}, Caspase 1 p10 (CASP1) {active}
PMID: 7878046, 8035875
Leads to: step 2

Step 2: Complex assembly
Equation: IL1R1 + IL1 beta fragment (IL1B) {active} + IL1RAP → IL1 beta fragment/IL1R1/IL1RAP {active} [integral to membrane]
Where:
  IL1 beta fragment/IL1R1/IL1RAP {active} = complex of IL1R1, IL1RAP, IL1 beta fragment (IL1B)
PMID: 7775431, 1837145
Leads to: step 15, step 3

Step 3: Complex assembly
Equation: IL1 beta fragment/IL1R1/IL1RAP {active} [integral to membrane] + MYD88 → IL1 beta fragment/IL1R1/IL1RAP/MYD88 {active} [integral to membrane]
Where:
  IL1 beta fragment/IL1R1/IL1RAP/MYD88 {active} = complex of IL1R1, IL1RAP, MYD88, IL1 beta fragment (IL1B)
PMID: 9430229, 9374458
Leads to: step 4

Step 4: Complex assembly
Equation: IRAK4 + IL1 beta fragment/IL1R1/IL1RAP/MYD88 {active} [integral to membrane] → IL1 beta fragment/IL1R1/IL1RAP/MYD88/IRAK4 {active} [integral to membrane]
Inhibited by: IL1 beta fragment/IL1R1/IL1RAP/MYD88s {active} [integral to membrane]
Where:
  IL1 beta fragment/IL1R1/IL1RAP/MYD88/IRAK4 {active} = complex of IL1R1, IL1RAP, IRAK4, MYD88, IL1 beta fragment (IL1B)
  IL1 beta fragment/IL1R1/IL1RAP/MYD88s {active} = complex of IL1R1, IL1RAP, IL1 beta fragment (IL1B), MYD88s
PMID: 11960013, 12538665
Leads to: step 5

Step 5: Complex assembly
Equation: IL1 beta fragment/IL1R1/IL1RAP/MYD88/IRAK4 {active} [integral to membrane] + IRAK/TOLLIP {inactive} → IL1 beta fragment/IL1R1/IL1RAP/MYD88/IRAK4/IRAK/TOLLIP {active} [integral to membrane]
Inhibited by: IRAKM (IRAK3)
Where:
  IRAK/TOLLIP {inactive} = complex of IRAK (IRAK1), TOLLIP
  IL1 beta fragment/IL1R1/IL1RAP/MYD88/IRAK4/IRAK/TOLLIP {active} = complex of IL1R1, IL1RAP, IRAK4, MYD88, IL1 beta fragment (IL1B), TOLLIP, IRAK (IRAK1) {O-phospho-L-threonine at 66, O-phospho-L-serine at 376, O-phospho-L-threonine at 387}
PMID: 12150927, 9430229, 11960013, 10854325, 12538665
Leads to: step 6

Step 6: Complex assembly
Equation: TRAF6 + IL1 beta fragment/IL1R1/IL1RAP/MYD88/IRAK4/IRAK/TOLLIP {active} [integral to membrane] → IRAK/TRAF6 {active, form 1} [integral to membrane] + IRAK/TRAF6 {active, form 2} [integral to membrane] + IL1 beta fragment/IL1R1/IL1RAP/MYD88/IRAK4/TOLLIP {active} [integral to membrane]
Where:
  IRAK/TRAF6 {active, form 1} = complex of IRAK (IRAK1), TRAF6
  IRAK/TRAF6 {active, form 2} = complex of TRAF6, IRAK (IRAK1) {O-phospho-L-threonine at 66, O-phospho-L-serine at 376, O-phospho-L-threonine at 387}
  IL1 beta fragment/IL1R1/IL1RAP/MYD88/IRAK4/TOLLIP {active} = complex of IL1R1, IL1RAP, IRAK4, MYD88, IL1 beta fragment (IL1B), TOLLIP
PMID: 8837778, 12242293, 11287640
Leads to: step 7, step 26, step 22, step 28

Step 7: Complex assembly
Equation: TAK1/TAB1/TAB2 + IRAK/TRAF6 {active, form 1} → IRAK/TRAF6/TAK1/TAB1/TAB2 {active, form 2}
Location: integral to membrane
Where:
  TAK1/TAB1/TAB2 = complex of TAK1 (MAP3K7), TAB1, TAB2
  IRAK/TRAF6/TAK1/TAB1/TAB2 {active, form 2} = complex of IRAK (IRAK1), TAK1 (MAP3K7), TRAF6, TAB1, TAB2
PMID: 10882101, 11287640
Leads to: step 8

Step 8: Complex assembly
Equation: IRAK/TRAF6/TAK1/TAB1/TAB2 {active, form 2} [integral to membrane] → TRAF6/TAK1/TAB1/TAB2 {active, form 4} [cytoplasm] + IRAK (IRAK1)
Catalyst: Pellinos (PELI1) | UBC13/UEV1A
Where:
  TRAF6/TAK1/TAB1/TAB2 {active, form 4} = complex of TRAF6 {ubiquitinylated lysine}, TAK1 (MAP3K7), TAB1, TAB2
  UBC13/UEV1A = complex of UEV1A (UBE2V1), UBC13 (UBE2N)
PMID: 11460167, 12242293, 10882101
Leads to: step 10, step 9

Step 9: Complex assembly
Equation: IRAK (IRAK1) + TRAF6 → IRAK/TRAF6 {active, form 2} [integral to membrane]
Catalyst: IL1 beta fragment/IL1R1/IL1RAP/TICAM2/IRAK4 {active}
Where:
  IL1 beta fragment/IL1R1/IL1RAP/TICAM2/IRAK4 {active} = complex of IL1R1, IL1RAP, IRAK4, IL1 beta fragment (IL1B), TICAM2
PMID: 12721283
Leads to: step 26, step 22, step 28

Step 10
Equation: TRAF6/TAK1/TAB1/TAB2 {active, form 4} → TRAF6/TAK1/TAB1/TAB2 {active, form 2}
Location: cytoplasm
Where:
  TRAF6/TAK1/TAB1/TAB2 {active, form 2} = complex of TRAF6 {ubiquitinylated lysine}, TAK1 (MAP3K7) {active}, TAB1, TAB2
PMID: 11460167
Leads to: step 11

Step 11
Equation: MKK6 (MAP2K6) → MKK6 (MAP2K6) {active, O-phospho-L-serine at 207, O-phospho-L-threonine at 211}
Catalyst: TRAF6/TAK1/TAB1/TAB2 {active, form 2} [cytoplasm]
PMID: 11460167, 12242293, 10882101
Leads to: step 14, step 12

Step 12
Equation: Jnk1 (MAPK8) → Jnk1 (MAPK8) {active, O-phospho-L-threonine at 183, O4'-phospho-L-tyrosine at 185}
Catalyst: MKK6 (MAP2K6) {active, O-phospho-L-serine at 207, O-phospho-L-threonine at 211}
PMID: 10882101
Leads to: step 13

Step 13
Equation: Jun → Jun {active, O-phospho-L-serine at 63, O-phospho-L-serine at 73}
Location: nucleus
Catalyst: Jnk1 (MAPK8) {active, O-phospho-L-threonine at 183, O4'-phospho-L-tyrosine at 185}
PMID: 10882101

Step 14
Inputs: MKK6 (MAP2K6) {active, O-phospho-L-serine at 207, O-phospho-L-threonine at 211}

Step 15: Complex assembly
Equation: PI3K {form 2} [cytoplasm] + IL1 beta fragment/IL1R1/IL1RAP {active} [integral to membrane] → IL1 beta fragment/IL1R1/IL1RAP/PI3K {active} [integral to membrane]
Where:
  PI3K {form 2} = complex of P110-alpha (PIK3CA), PIK3R1
  IL1 beta fragment/IL1R1/IL1RAP/PI3K {active} = complex of PIK3R1, IL1R1, IL1RAP, IL1 beta fragment (IL1B), P110-alpha (PIK3CA)
PMID: 10373529, 9360994
Leads to: step 16

Step 16: Complex assembly
Equation: NF kappa B1 p50 (NFKB1) + RelA → NF kappa B1 p50/RelA {active, form 2} [cytoplasm]
Catalyst: IL1 beta fragment/IL1R1/IL1RAP/PI3K {active} [integral to membrane]
Where:
  NF kappa B1 p50/RelA {active, form 2} = complex of NF kappa B1 p50 (NFKB1), RelA {O-phospho-L-serine}
PMID: 10373529, 9360994

Step 17: Complex assembly
Equation: IL1R1 + IL1RAP + IL1 alpha (IL1A) → IL1 alpha/IL1R1/IL1RAP {active} [integral to membrane]
Where:
  IL1 alpha/IL1R1/IL1RAP {active} = complex of IL1R1, IL1RAP, IL1 alpha (IL1A)
PMID: 7775431, 2530587
Leads to: step 18

Step 18: Complex assembly
Equation: IL1 alpha/IL1R1/IL1RAP {active} [integral to membrane] + MYD88 → IL1 alpha/IL1R1/IL1RAP/MYD88 {active} [integral to membrane]
Where:
  IL1 alpha/IL1R1/IL1RAP/MYD88 {active} = complex of IL1R1, IL1RAP, MYD88, IL1 alpha (IL1A)
PMID: 9734363
Leads to: step 19

Step 19: Complex assembly
Equation: IRAK4 + IL1 alpha/IL1R1/IL1RAP/MYD88 {active} [integral to membrane] → IL1 alpha/IL1R1/IL1RAP/MYD88/IRAK4 {active} [integral to membrane]
Where:
  IL1 alpha/IL1R1/IL1RAP/MYD88/IRAK4 {active} = complex of IL1R1, IL1RAP, IRAK4, MYD88, IL1 alpha (IL1A)
PMID: 11960013
Leads to: step 20

Step 20: Complex assembly
Equation: IL1 alpha/IL1R1/IL1RAP/MYD88/IRAK4 {active} [integral to membrane] + IRAK/TOLLIP {inactive} → IL1 alpha/IL1R1/IL1RAP/MYD88/IRAK4/IRAK/TOLLIP {active} [integral to membrane]
Where:
  IL1 alpha/IL1R1/IL1RAP/MYD88/IRAK4/IRAK/TOLLIP {active} = complex of IL1R1, IL1RAP, IRAK4, MYD88, TOLLIP, IL1 alpha (IL1A), IRAK (IRAK1) {O-phospho-L-threonine at 66, O-phospho-L-serine at 376, O-phospho-L-threonine at 387}
PMID: 11960013, 10854325, 12538665
Leads to: step 21

Step 21: Complex assembly
Equation: TRAF6 + IL1 alpha/IL1R1/IL1RAP/MYD88/IRAK4/IRAK/TOLLIP {active} [integral to membrane] → IL1 alpha/IL1R1/IL1RAP/MYD88/IRAK4/TOLLIP {active} [integral to membrane] + IRAK/TRAF6 {active, form 2} [integral to membrane]
Where:
  IL1 alpha/IL1R1/IL1RAP/MYD88/IRAK4/TOLLIP {active} = complex of IL1R1, IL1RAP, IRAK4, MYD88, TOLLIP, IL1 alpha (IL1A)
PMID: 8837778, 12242293
Leads to: step 26, step 22, step 28

Step 22: Complex assembly
Equation: TAK1/TAB1/TAB2 + IRAK/TRAF6 {active, form 2} → IRAK/TRAF6/TAK1/TAB1/TAB2 {active, form 1}
Location: integral to membrane
Where:
  IRAK/TRAF6/TAK1/TAB1/TAB2 {active, form 1} = complex of TRAF6, TAK1 (MAP3K7) {O-phospho-L-serine}, TAB2 {O-phospho-L-serine}, IRAK (IRAK1) {O-phospho-L-threonine at 66, O-phospho-L-serine at 376, O-phospho-L-threonine at 387}, TAB1 {O-phospho-L-serine}
PMID: 12242293, 10882101
Leads to: step 23

Step 23: Complex assembly
Equation: IRAK/TRAF6/TAK1/TAB1/TAB2 {active, form 1} [integral to membrane] → IRAK (IRAK1) {active, O-phospho-L-threonine at 66, ubiquitinylated lysine at 134, O-phospho-L-serine at 376, O-phospho-L-threonine at 387} [integral to membrane] + TRAF6/TAK1/TAB1/TAB2 {active, form 3} [cytoplasm]
Catalyst: Pellinos (PELI1) | UBC13/UEV1A
Where:
  TRAF6/TAK1/TAB1/TAB2 {active, form 3} = complex of TRAF6 {ubiquitinylated lysine}, TAK1 (MAP3K7) {O-phospho-L-serine}, TAB2 {O-phospho-L-serine}, TAB1 {O-phospho-L-serine}
PMID: 11460167, 12242293, 10882101
Leads to: step 24

Step 24
Equation: TRAF6/TAK1/TAB1/TAB2 {active, form 3} → TRAF6/TAK1/TAB1/TAB2 {active, form 1}
Location: cytoplasm
Where:
  TRAF6/TAK1/TAB1/TAB2 {active, form 1} = complex of TRAF6 {ubiquitinylated lysine}, TAB2 {O-phospho-L-serine}, TAB1 {O-phospho-L-serine}, TAK1 (MAP3K7) {active, O-phospho-L-serine}
PMID: 11460167
Leads to: step 25

Step 25
Equation: IKK complex/ELKS → IKK complex/ELKS {active, form 2}
Location: cytoplasm
Catalyst: TRAF6/TAK1/TAB1/TAB2 {active, form 1}
Where:
  IKK complex/ELKS = complex of NEMO (IKBKG) {O-phospho-L-serine at 85, ubiquitinylated lysine at 277, ubiquitinylated lysine at 309}, ELKS (ERC1), IKK alpha (CHUK), IKK beta (IKBKB)
  IKK complex/ELKS {active, form 2} = complex of ELKS (ERC1), NEMO (IKBKG) {O-phospho-L-serine at 85, ubiquitinylated lysine at 277, ubiquitinylated lysine at 309}, IKK alpha (CHUK) {O-phospho-L-serine at 176, O-phospho-L-serine at 180}, IKK beta (IKBKB) {O-phospho-L-serine at 177, O-phospho-L-serine at 181}
PMID: 11460167
Leads to: step 30

Step 26: Complex assembly
Equation: MEKK3 (MAP3K3) + IRAK/TRAF6 {active, form 2} [integral to membrane] → IRAK/TRAF6/MEKK3 {active} [integral to membrane]
Where:
  IRAK/TRAF6/MEKK3 {active} = complex of TRAF6, MEKK3 (MAP3K3), IRAK (IRAK1) {O-phospho-L-threonine at 66, O-phospho-L-serine at 376, O-phospho-L-threonine at 387}
PMID: 17197697
Leads to: step 27

Step 27
Equation: IKK complex/ELKS → IKK complex/ELKS {active, form 2}
Location: cytoplasm
Catalyst: IRAK/TRAF6/MEKK3 {active} [integral to membrane]
PMID: 17197697
Leads to: step 30

Step 28: Complex assembly
Equation: IRAK/TRAF6 {active, form 2} [integral to membrane] + Atypical PKCs + p62 (SQSTM1) → IRAK/TRAF6/p62/Atypical PKCs {active}
Where:
  Atypical PKCs = any of PKC iota (PRKCI), PKC zeta (PRKCZ)
  IRAK/TRAF6/p62/Atypical PKCs {active} = complex of p62 (SQSTM1), Atypical PKCs, TRAF6, IRAK (IRAK1) {O-phospho-L-threonine at 66, O-phospho-L-serine at 376, O-phospho-L-threonine at 387}
PMID: 10747026
Leads to: step 29

Step 29
Equation: IKK complex/ELKS → IKK complex/ELKS {active, form 2}
Location: cytoplasm
Catalyst: IRAK/TRAF6/p62/Atypical PKCs {active}
PMID: 10747026
Leads to: step 30

Step 30: Complex assembly
Inputs: IKK complex/ELKS {active, form 2}
Location: cytoplasm

Step 31: Complex assembly
Equation: IL1R2 + IL1 alpha (IL1A) → IL1 alpha/IL1R2 {inactive}
Where:
  IL1 alpha/IL1R2 {inactive} = complex of IL1 alpha (IL1A), IL1R2
PMID: 7878046

Step 32: Complex assembly
Equation: IL1RN + IL1R1 → IL1RN/IL1R1 {inactive}
Where:
  IL1RN/IL1R1 {inactive} = complex of IL1R1, IL1RN
PMID: 9062194

Step 33: Complex assembly
Equation: IL1RN + IL1R2 → IL1RN/IL1R2 {inactive}
Where:
  IL1RN/IL1R2 {inactive} = complex of IL1RN, IL1R2
PMID: 7878046

Participating genes (35): CASP1, CHUK, ERC1, IKBKB, IKBKG, IL1A, IL1B, IL1R1, IL1R2, IL1RAP, IL1RN, IRAK1, IRAK3, IRAK4, JUN, MAP2K6, MAP3K3, MAP3K7, MAPK8, MYD88, NFKB1, PELI1, PIK3CA, PIK3R1, PRKCI, PRKCZ, RELA, SQSTM1, TAB1, TAB2, TICAM2, TOLLIP, TRAF6, UBE2N, UBE2V1

These steps make up the pathway: IL1-mediated signaling events
NCI-Nature Pathway Interaction Database il1pathway